# SLC27 family of fatty acid transporters
Class: transporter

Members:
1. Fatty acid transport protein 1: SLC27A1 (solute carrier family 27 member 1)
2. Fatty acid transport protein 2: SLC27A2 (solute carrier family 27 member 2)
3. Fatty acid transport protein 3: SLC27A3 (solute carrier family 27 member 3)
4. Fatty acid transport protein 4: SLC27A4 (solute carrier family 27 member 4)
5. Fatty acid transport protein 5: SLC27A5 (solute carrier family 27 member 5)
6. Fatty acid transport protein 6: SLC27A6 (solute carrier family 27 member 6)